Mitochondrial fission and fusion
Organism: Homo sapiens. WikiPathways WP4318.
Classified as: mitochondria fusion pathway; mitochondria fission pathway

"The localization, as well as some interaction and modification of the principal proteins involved in the two processes are shown. Once dephosphorylated, DRP1 is recruited to the outer membrane by FIS1 or by another, unknown, component. The oligomerization of DRP1 is followed by constriction of the membrane and mitochondrial fission. The pro-fusion proteins (MFNs on the outer membrane and OPA1 on the inner membrane) oligomerize to induce fusion of the membranes. Other additional components of the machinery are shown." Silvia Campello and Luca Scorrano 2010; diagram derived from Figure 1.

Steps of the pathway (the order is not curated; it follows the arrows of the diagram):
1. MIB1 -| MFN1
2. (MFN1, MFN2) -> (MFN1, MFN2, OPA1, BNIP3)
3. (MFN1, MFN2, OPA1, BNIP3) -> (MFN1, MFN2)
4. DRP1 (DNM1L) [sarcoplasmic reticulum] -> DRP1 (DNM1L) [sarcoplasmic reticulum]

Also drawn, without a connecting line: BCL2 (BCL2L1); MTP18 (MTFP1) [sarcoplasmic reticulum]; BAX; Endophilin-A1 (SH3GL2); PLD1

Gene products (13): MIB1, MFN1, FIS1, MFN2, OPA1, BNIP3, PHB1, DNM1L, BAX, BCL2L1, SH3GL2, PLD1, MTFP1

Diagram labels: Mitochondrial fusion; Mitochondrial fission
References:
- Campello S et al. (2010) Mitochondrial shape changes: orchestrating cell pathophysiology. EMBO Rep. PMID 20725092